Relations of Homo sapiens CFAP74 in Comparative Toxicogenomics Database, through Pathway Commons
This database curates links between chemicals and genes. Its gene-to-gene pairs are inferred by rule, often only because both genes are linked to the same chemical, so the cited papers may not show a direct effect.

CFAP74 has its expression controlled by TGFB1 [PMID 30165855].
CFAP74 is affected by 17beta-estradiol [PMID 30165855]; Aflatoxin B2 alpha [PMID 30157460]; Arsenic [PMID 25304211]; aflatoxin B1 [PMID 27153756, 30157460]; benzo[a]pyrene [PMID 27901495, 30157460]; benzo[e]pyrene [PMID 30157460]; bis(2-ethylhexyl) phthalate [PMID 31163220]; bisphenol A [PMID 31601247, 33376534]; cisplatin [PMID 27392435]; coumarin [PMID 35688186]; dicrotophos [PMID 28302478]; fulvestrant [PMID 31601247]; methapyrilene [PMID 30157460]; propanal [PMID 26079696]; quercetin [PMID 15221776]; silicon dioxide [PMID 25895662]; valproic acid [PMID 29154799].